Koduru2022 - Lactobacillus fermentum ATCC 14931 (BioModels MODEL2210190004): Molybdenum cofactor biosynthesis
Organism: Limosilactobacillus fermentum ATCC 14931
4 reactions and 7 genes.

- GTP → Precursor Z in molybdenum cofactor biosynthesis + Diphosphate in the cytoplasm. precursor Z synthase, encoded by COBRAProtein449 [HMPREF0511_RS06465] and COBRAProtein450 [HMPREF0511_RS06535] and COBRAProtein451 [HMPREF0511_RS06545].
- 2 MPT synthase sulfurylated small subunit (MoaD-SH) + Precursor Z in molybdenum cofactor biosynthesis + H2O → 2 MPT synthase small subunit MoaD + molybdopterin + 3 H+ in the cytoplasm. molybdopterin synthase (EC 2.8.1.12), encoded by COBRAProtein348 [HMPREF0511_RS06460] and COBRAProtein351 [HMPREF0511_RS06455].
- molybdopterin ⇌ Molybdenum cofactor in the cytoplasm. molybdenum cofactor synthase, encoded by COBRAProtein350 [HMPREF0511_RS06540].
- Molybdenum cofactor + GTP + H+ → moldybdopterin guanine dinucleotide + H2O + Diphosphate in the cytoplasm. Molybdopterin guanine dinucleotide synthase, encoded by COBRAProtein342 [HMPREF0511_RS06530].